A compound

## Properties
Formula: C12H22O10
Exact mass: 326.1213
Mol weight: 326.30

Name of this compound: 2-O-alpha-L-Rhamnopyranosyl-D-glucopyranose
KEGG compound C08244
Also called: Neohesperidose

## Cross-references
CAS: 17074-02-1
PubChem: 10443
ChEBI: 73992
KNApSAcK: C00001143
J-GLOBAL: J15.268D
